Cysteine Metabolism in Escherichia coli SE11
Subsystem of iECSE_1348, a genome-scale metabolic model of Escherichia coli SE11. It holds 14 reactions and 25 genes.

1. Alanyl aminopeptidase (cys-gly) (AMPTASECG), EC 3.4.11.2, 3.4.13.18, 3.4.11.23, 3.4.11.1, 3.4.13.-
   Cys Gly + H2O => L-Cysteine + Glycine  (cytosol)
   Genes: ECSE_0257 or ECSE_0993 or ECSE_4566 or ECSE_2809

2. Cysteine Desulfhydrase (CYSDS), EC 4.4.1.28, 4.4.1.8, 4.4.1.1
   L-Cysteine + H2O => Hydrogen sulfide + Ammonium + Pyruvate  (cytosol)
   Genes: ECSE_3994 or ECSE_3292

3. Cysteine synthase (CYSS), EC 2.5.1.47, 2.5.1.65
   O-Acetyl-L-serine + Hydrogen sulfide => Acetate + L-Cysteine + H+  (cytosol)
   Genes: ECSE_2705 or ECSE_2711

4. D-cysteine desulfhydrase (CYSDDS), EC 4.4.1.15
   D-Cysteine + H2O => Hydrogen sulfide + Ammonium + Pyruvate  (cytosol)
   Genes: ECSE_2150

5. L-cysteine sulfinic acid desulfurase (CYSSADS), EC 4.1.1.12, 4.4.1.1
   3-Sulfino-L-alanine + 2 H+ => L-Alanine + Sulfur dioxide  (cytosol)
   Genes: ECSE_3070

6. 3-mercaptopyruvate sulfurtransferase (MCPST), EC 2.8.1.2
   Hydrogen cyanide + Mercaptopyruvate => H+ + Pyruvate + Thiocyanate  (cytosol)
   Genes: ECSE_2807

7. Sulfate adenyltransferase (SADT2), EC 2.7.7.4
   ATP + GTP + H2O + Sulfate => Adenosine 5'-phosphosulfate + GDP + Phosphate + Diphosphate  (cytosol)
   Genes: ECSE_3003 and ECSE_3004

8. Adenylyl-sulfate kinase (ADSK), EC 2.7.1.25
   Adenosine 5'-phosphosulfate + ATP => ADP + H+ + 3'-Phosphoadenylyl sulfate  (cytosol)
   Genes: ECSE_3002

9. Phosphoadenylyl-sulfate reductase (thioredoxin) (PAPSR), EC 1.8.4.8
   3'-Phosphoadenylyl sulfate + Reduced thioredoxin => 2 H+ + Adenosine 3',5'-bisphosphate + Sulfite + Oxidized thioredoxin  (cytosol)
   Genes: (ECSE_3018 and ECSE_2871) or (ECSE_3018 and ECSE_4063)

10. 3',5'-bisphosphate nucleotidase (BPNT), EC 3.1.3.7, 3.1.3.97
   H2O + Adenosine 3',5'-bisphosphate => AMP + Phosphate  (cytosol)
   Genes: ECSE_4520

11. Sulfite reductase (NADPH2) (SULR), EC 1.8.1.2
   5 H+ + 3 NADPH + Sulfite => 3 H2O + Hydrogen sulfide + 3 NADP+  (cytosol)
   Genes: ECSE_3019 and ECSE_3020

12. Phosphoadenylyl-sulfate reductase (glutaredoxin) (PAPSR2), EC 1.8.4.8
   Glutaredoxin (reduced) + 3'-Phosphoadenylyl sulfate => Glutaredoxin (oxidized) + 2 H+ + Adenosine 3',5'-bisphosphate + Sulfite  (cytosol)
   Genes: (ECSE_3018 and ECSE_0907) or (ECSE_3018 and ECSE_1127) or (ECSE_3018 and ECSE_1777) or (ECSE_3018 and ECSE_3892)

13. Serine O-acetyltransferase (SERAT), EC 2.3.1.30
   Acetyl-CoA + L-Serine <=> O-Acetyl-L-serine + CoA  (cytosol)
   Genes: ECSE_3889

14. S-sulfo-L-cysteine sulfite lyase (SCYSSL)
   2 Reduced glutathione + S-Sulfo-L-cysteine => L-Cysteine + Oxidized glutathione + H+ + Sulfite  (cytosol)

Genes: ECSE_3002, ECSE_0257, ECSE_0993, ECSE_4566, ECSE_2809, ECSE_4520, ECSE_2150, ECSE_3994, ECSE_3292, ECSE_2705, ECSE_2711, ECSE_3070, ECSE_2807, ECSE_3018, ECSE_2871, ECSE_4063, ECSE_0907, ECSE_1127, ECSE_1777, ECSE_3892, ECSE_3003, ECSE_3004, ECSE_3889, ECSE_3019, ECSE_3020